MetR regulon
Methylotenera mobilis JLW8, RegPrecise 3

Biological process: Methionine biosynthesis
Effector: Homocysteine
Regulator family: LysR
Regulator locus tag: Mmol_0965
Regulog: MetR - Various betaproteobacteria
Regulator type: Transcription factor
Regulation mode: repressor (activator)
Size: 2 genes in 2 operons
Method: comparative genomics reconstruction; positions are relative to the first gene's start codon

Regulated operons:
Operon metR
  Site: ATTAATTTTATTCAT at -22 (score 5.4)
  metR (Mmol_0965): Homocysteine-responsive transcriptional regulator of methionine metabolism, LysR family
Operon metE
  Site: ATGAATAAAATTAAT at -96 (score 5.4)
  metE (Mmol_0966): 5-methyltetrahydropteroyltriglutamate--homocysteine methyltransferase (EC 2.1.1.14)
